Pathway figure: Working ModelPP2A-B55Pab1 represses the activity of the module TORC2-Gad8 by directly reverting the phosphorylation of Gad8 at Ser546
Paper: A PP2A-B55-Mediated Crosstalk between TORC1 and TORC2 Regulates the Differentiation Response in Fission Yeast. Ruth Martín, et al. Curr Biol. 2017 Jan 23;27(2):175-188. PMC5266790, F7
Candidate Homo sapiens genes, from OCR of the figure and alias matching: CRTC2, RICTOR, FOXG1, RPTOR, CRTC1, MLST8

Caption: Working ModelPP2A-B55Pab1 represses the activity of the module TORC2-Gad8 by directly reverting the phosphorylation of Gad8 at Ser546. In nitrogen-rich conditions, this mechanism prevents untimely expression of mating genes. Upon nitrogen starvation, TORC1 inactivation leads to the inhibition of PP2A-B55Pab1, through a mechanism that depends on the Greatwall-Endosulfin pathway (Ppk18-Igo1). Consequently, PP2A-B55Pab1 can no longer exert its negative effect on the TORC2-Gad8 module, which results in the increased phosphorylation of Gad8 at Ser546 and its enhanced activity toward Fkh2Ser321. Phosphorylation of Fkh2 (and probably other unknown targets of Gad8) leads to the induction of the expression of mating genes. Other unknown targets of PP2A-B55Pab1 might also participate in the transcriptional regulation of mating genes and sexual differentiation. The relative importance of Gad8 compared to other targets cannot be evaluated with current data. This effect is aided by other events also regulated by TORC1, e.g., cell shortening and G1 arrest (see main text for details).
